GDP-6-deoxy-4-keto-L-xylo-heptose (cpd33262) in ModelSEED biochemistry

formula C17H23N5O16P2, charge -2, mass 615.34; SMILES Nc1nc2c(ncn2[C@@H]2O[C@H](COP(=O)([O-])OP(=O)([O-])O[C@H]3O[C@@H](CCO)C(=O)[C@@H](O)[C@@H]3O)[C@@H](O)[C@H]2O)c(=O)[nH]1; InChIKey VJISMLBWSLYDHF-HXLDVYMXSA-L

MetaCyc CPD-17418

Formed in:
- GDP-6-deoxy-4-keto-D-arabino-heptose <=> GDP-6-deoxy-4-keto-L-xylo-heptose (rxn42222)
- GDP-6-deoxy-4-keto-L-ribo-heptose <=> GDP-6-deoxy-4-keto-L-xylo-heptose (rxn48103)
Consumed in:
- NADPH + H+ + GDP-6-deoxy-4-keto-L-xylo-heptose <=> NADP + GDP-6-deoxy-L-gluco-heptose (rxn44731)